A compound

Properties:
  Formula: C5H12O
  Exact mass: 88.0888
  Mol weight: 88.1482

Reactions:
  this compound + NADPH + H+ + Oxygen <=> Isoprenyl alcohol + NADP+ + 2 H2O (R11477, EC 1.14.19.48)

The compound described above: tert-Amyl alcohol
KEGG compound C21401
Also called: 2-Methyl-2-butanol; TAA

Comment:
  Same as: D02931

Cross-references:
  CAS: 75-85-4
  PubChem: 328082944
  ChEMBL: CHEMBL44658
